Automatic matches of the figure's words to Homo sapiens gene names (unchecked): TLR4, DOK3, MYD88, JAK2, STAT3, S100A8

Caption: Proposed signaling mechanism underlying Dok3 negative regulation of calprotectin production in neutrophils. Binding of the SARS-CoV-2 S protein to TLR4 triggers phosphorylation of MyD88 on Y257. This activates downstream JAK2-STAT3 signaling cascade to turn on the production of calprotectin. Dok3 negatively regulates this pathway by recruiting SHP-2 to mediate the de-phosphorylation of MyD88, as such preventing excessive release of calprotectin which leads to uncontrolled inflammation associated with severe COVID-19. Treatment with TLR4 inhibitor Resatorvid and STAT3 inhibitor STATTIC, as well as clinically approved JAK inhibitors Fedratinib and Momelotinib, can dampen calprotectin production by neutrophils, revealing potential therapeutic targets to improve disease outcome in severe COVID-19 patients.
Paper: Dok3 restrains neutrophil production of calprotectin during TLR4 sensing of SARS-CoV-2 spike protein. Jia Tong Loh, et al. Front Immunol. 2022;13:996637. PMC9510782, F6
Pathway figure: Dok3 restrains neutrophil production of calprotectin during TLR4 sensing of SARS-CoV-2 spike protein
